Curated chemical-gene interactions, Comparative Toxicogenomics Database
Organism: Aedes aegypti

Effects on cell and tissue processes:
- [Piperonyl Butoxide results in increased susceptibility to the compound] which results in decreased glutathione derivative biosynthetic process, in Tissues (PMID 22679869)

Compound: pulegone (MeSH C039648)
